# TYR homodimer

Organism: Homo sapiens
Source: CORUM
Cell line: in vitro
Purification: molecular sieving; blue native page
Reference: PMID 12724309

Tyrosinase is a glycoprotein responsible for the synthesis of melanin in melanocytes. Time course analysis showed that TYR dimerization occurred after tyrosinase was released from the chaperon calnexin.

Subunits (1):
- TYR (tyrosinase): Tyrosinase; 2 copies

Synonyms: Tyrosinase homodimer
Functions: tyrosinase activity; melanin biosynthetic process
Drugs: Using enzyme activity experiments with mushroom tyrosinase, it was shown that mequinol (4-hydroxyanisole) inhibits the activity of tyrosinase (PMID: 9161722).
